Transport, Outer Membrane in Escherichia coli O157:H7 str. EDL933
Subsystem of iZ_1308, a genome-scale metabolic model of Escherichia coli O157:H7 str. EDL933. It holds 46 reactions and 24 genes.

1. 1,4-alpha-D-glucan transport via diffusion (extracellular to periplasm) irreversible, EC 2.4.1.161
   1,4-alpha-D-glucan [extracellular space] → 1,4-alpha-D-glucan [periplasm]
   Genes: lamB

2. N-acetylneuraminate transport via diffusion (extracellular to periplasm)
   N-Acetylneuraminate [extracellular space] ⇌ N-Acetylneuraminate [periplasm]
   Genes: yjhA or ompF or ompC

3. Adenosine transport via diffusion (extracellular to periplasm)
   Adenosine [extracellular space] ⇌ Adenosine [periplasm]
   Genes: tsx

4. Adenosylcobalimin transport via ton system (extermal)
   Adenosylcobalamin [extracellular space] + H+ [periplasm] → Adenosylcobalamin [periplasm] + H+ [cytosol]
   Genes: btuB and (tonB and exbD and exbB)

5. Cobinamide transport via ton system (extermal)
   Cobinamide [extracellular space] + H+ [periplasm] → Cobinamide [periplasm] + H+ [cytosol]
   Genes: btuB and (tonB and exbD and exbB)

6. Cob(1)alamin transport via ton system (extermal)
   Cob(I)alamin [extracellular space] + H+ [periplasm] → Cob(I)alamin [periplasm] + H+ [cytosol]
   Genes: btuB and (tonB and exbD and exbB)

7. Chloramphenicol transport via TolC system
   Chloramphenicol [periplasm] + H+ [periplasm] → Chloramphenicol [extracellular space] + H+ [cytosol]
   Genes: acrA and acrD and tolC

8. Coprogen transport via ton system (extracellular)
   Coprogen [extracellular space] + H+ [periplasm] → Coprogen [periplasm] + H+ [cytosol]
   Genes: fhuE and (tonB and exbD and exbB)

9. Copper transport out via proton antiport
   Cu+ [cytosol] + H+ [extracellular space] → Cu+ [extracellular space] + H+ [cytosol]
   Genes: ylcB and ylcC and ylcD and ybdE

10. Deoxycytidine transport via diffusion (extracellular to periplasm)
   Deoxycytidine [extracellular space] ⇌ Deoxycytidine [periplasm]
   Genes: tsx

11. Deoxyadenosine transport via diffusion (extracellular to periplasm)
   Deoxyadenosine [extracellular space] ⇌ Deoxyadenosine [periplasm]
   Genes: tsx

12. Fatty acid (dodecanoate) transport via facilitated irreversible diffusion (extracellular to periplasm)
   Dodecanoate (n-C12:0) [extracellular space] → Dodecanoate (n-C12:0) [periplasm]
   Genes: fadL

13. Doxorubicin transport via TolC system
   Doxorubicin [periplasm] + H+ [periplasm] → Doxorubicin [extracellular space] + H+ [cytosol]
   Genes: acrA and acrD and tolC

14. Deoxyuridine transport via diffusion (extracellular to periplasm)
   Deoxyuridine [extracellular space] ⇌ Deoxyuridine [periplasm]
   Genes: tsx

15. Aerobactin secretion (to extracellular)
   Aerobactin minus Fe3 [periplasm] + H+ [periplasm] → Aerobactin minus Fe3 [extracellular space] + H+ [cytosol]

16. Aerobactin transport via ton system (extracellular)
   Aerobactin [extracellular space] + H+ [periplasm] → Aerobactin [periplasm] + H+ [cytosol]

17. Ferric 2,3-dihydroxybenzoylserine transport via ton system (extracellular)
   Ferric 2,3-dihydroxybenzoylserine [extracellular space] + H+ [periplasm] → Ferric 2,3-dihydroxybenzoylserine [periplasm] + H+ [cytosol]
   Genes: (Z1026 and (tonB and exbD and exbB)) or (cirA and (tonB and exbD and exbB))

18. Fe(III)hydroxamine transport via ton system (extracellular)
   Fe(III)hydroxamate [extracellular space] + H+ [periplasm] → Fe(III)hydroxamate [periplasm] + H+ [cytosol]
   Genes: fhuA and (tonB and exbD and exbB)

19. Ferrichrome transport via ton system (extracellular)
   Ferrichrome [extracellular space] + H+ [periplasm] → Ferrichrome [periplasm] + H+ [cytosol]
   Genes: fhuA and (tonB and exbD and exbB)

20. Fe-enterobactin transport via ton system (extracellular)
   Fe-enterobactin [extracellular space] + H+ [periplasm] → Fe-enterobactin [periplasm] + H+ [cytosol]
   Genes: fepA and (tonB and exbD and exbB)

21. Ferroxamine transport via ton system (extracellular)
   Generic ferrioxamine-Fe-III [extracellular space] + H+ [periplasm] → Generic ferrioxamine-Fe-III [periplasm] + H+ [cytosol]
   Genes: fhuA and (tonB and exbD and exbB)

22. Fusidic acid transport via TolC system
   Fusidic acid [periplasm] + H+ [periplasm] → Fusidic acid [extracellular space] + H+ [cytosol]
   Genes: acrA and acrD and tolC

23. Glucose transport via diffusion (extracellular to periplasm)
   D-Glucose [extracellular space] → D-Glucose [periplasm]
   Genes: lamB

24. Guanine transport via diffusion (extracellular to periplasm)
   Guanine [extracellular space] ⇌ Guanine [periplasm]
   Genes: tsx

25. Hexadecanoate transport via facilitated irreversible diffusion (extracellular to periplasm)
   Hexadecanoate (n-C16:0) [extracellular space] → Hexadecanoate (n-C16:0) [periplasm]
   Genes: fadL

26. Hexadecenoate transport via facilitated irreversible diffusion (extracellular to periplasm)
   Hexadecenoate (n-C16:1) [extracellular space] → Hexadecenoate (n-C16:1) [periplasm]
   Genes: fadL

27. Inosine transport via diffusion (extracellular to periplasm)
   Inosine [extracellular space] ⇌ Inosine [periplasm]
   Genes: tsx

28. MaltotetraoseMaltotriose transport via diffusion (extracellular to periplasm) irreversible
   Maltotetraose [extracellular space] → Maltotetraose [periplasm]
   Genes: lamB

29. MaltoseMaltotriose transport via diffusion (extracellular to periplasm) irreversible
   Maltose [extracellular space] → Maltose [periplasm]
   Genes: lamB

30. Maltohexaose transport via diffusion (extracellular to periplasm) irreversible
   Maltohexaose [extracellular space] → Maltohexaose [periplasm]
   Genes: lamB

31. MaltopentaoseMaltotriose transport via diffusion (extracellular to periplasm) irreversible
   Maltopentaose [extracellular space] → Maltopentaose [periplasm]
   Genes: lamB

32. Maltotriose transport via diffusion (extracellular to periplasm) irreversible
   Maltotriose [extracellular space] → Maltotriose [periplasm]
   Genes: lamB

33. Minocycline transport via TolC system
   H+ [periplasm] + Minocycline [periplasm] → H+ [cytosol] + Minocycline [extracellular space]
   Genes: acrA and acrD and tolC

34. Myo-inositol phosphate transport via diffusion (extracellular to periplasm)
   Myo-Inositol hexakisphosphate [extracellular space] → Myo-Inositol hexakisphosphate [periplasm]

35. Octadecanoate transport via facilitated irreversible diffusion (extracellular to periplasm)
   Octadecanoate (n-C18:0) [extracellular space] → Octadecanoate (n-C18:0) [periplasm]
   Genes: fadL

36. Octadecenoate (n-C18:1) transport via facilitated irreversible diffusion (extracellular to periplasm)
   Octadecenoate (n-C18:1) [extracellular space] → Octadecenoate (n-C18:1) [periplasm]
   Genes: fadL

37. Protoheme transport irreversible out via diffusion (periplasm to extracellular)
   Protoheme [periplasm] → Protoheme [extracellular space]

38. Tetradecanoate transport via facilitated irreversible diffusion (extracellular to periplasm)
   Tetradecanoate (n-C14:0) [extracellular space] → Tetradecanoate (n-C14:0) [periplasm]
   Genes: fadL

39. Tetradecenoate transport via facilitated irreversible diffusion (extracellular to periplasm)
   Tetradecenoate (n-C14:1) [extracellular space] → Tetradecenoate (n-C14:1) [periplasm]
   Genes: fadL

40. Tetracycline transport via TolC system
   H+ [periplasm] + Tetracycline [periplasm] → H+ [cytosol] + Tetracycline [extracellular space]
   Genes: acrA and acrD and tolC

41. Uridine transport via diffusion (extracellular to periplasm)
   Uridine [extracellular space] ⇌ Uridine [periplasm]
   Genes: tsx

42. 4-hydroxyphenylacetate transport via diffusion (extracellular to periplasm)
   4-Hydroxyphenylacetate [extracellular space] ⇌ 4-Hydroxyphenylacetate [periplasm]
   Genes: phoE or ompF or Z2334 or ompC

43. Novobiocin transport via diffusion (extracellular to periplasm)
   Novobiocin [extracellular space] ⇌ Novobiocin [periplasm]
   Genes: none (spontaneous)

44. Novobiocin transport via TolC system
   H+ [periplasm] + Novobiocin [periplasm] → H+ [cytosol] + Novobiocin [extracellular space]
   Genes: acrA and acrD and tolC

45. Rifampin transport via diffusion (extracellular to periplasm)
   Rifampin [extracellular space] ⇌ Rifampin [periplasm]
   Genes: none (spontaneous)

46. Rifampin transport via TolC system
   H+ [periplasm] + Rifampin [periplasm] → H+ [cytosol] + Rifampin [extracellular space]
   Genes: acrA and acrD and tolC